Relations of Homo sapiens TMEM184A in Comparative Toxicogenomics Database, through Pathway Commons
Gene-to-gene relations here were derived automatically, often by joining two papers through a shared chemical. They need not mean that one gene acts on the other.

TMEM184A has its expression controlled by TGFB1 [PMID 30165855].
TMEM184A is affected by 17beta-estradiol [PMID 30165855]; Arsenic [PMID 25304211]; FR900359 [PMID 37730182]; N(alpha)-methyl-L-tryptophan [PMID 31054353]; benzo[a]pyrene [PMID 27901495]; bisphenol A [PMID 31601247]; cisplatin [PMID 27392435, 27594783]; ethylparaben [PMID 37690743]; perfluorononanoic acid [PMID 32588087]; sodium arsenite [PMID 34032870]; sunitinib [PMID 31533062]; urethane [PMID 28818685]; valproic acid [PMID 29154799].